Pathway figure: Schematic diagram of this study
Paper: A lyophilizable LNP vaccine enables STING-reinforced postoperational adjuvant immunotherapy. Yi Yang, et al. J Nanobiotechnology. 2025;23(NA). PMC12105125, S1
Automatic matches of the figure's words to Homo sapiens gene names (unchecked): KIF23, PC, CD8A, CD8B, TNF, IL1A, IL1B, IL6, CXCL10, STING1, IRF3

Caption: The schematic diagram of this study. It illustrates the preparation of the lyophilized LNP vaccine loaded with E7 peptide and Mn2+ for promoting DC maturation and specific T cell immune response by activating STING pathway and modulating the TME from immunosuppressive to inflammatory, thus leading to robust cancer vaccination and amplified iCBT for postsurgical immunotherapy to eliminate the tumor recurrence
